Trim27 (MGI:MGI:97904)
GO-CAM causal activity model. Organism: Mus musculus.

Annotated activities:
- Trim27 acts causally upstream of or within negative regulation of transcription by RNA polymerase II [PMID 16007160]
- Trim27 acts causally upstream of or within negative regulation of gene expression, epigenetic [PMID 10976108]
- Trim27 acts causally upstream of or within positive regulation of actin nucleation [PMID 23452853]
- Trim27 has protein binding; input Tal1 [PMID 16007160]
Other statements:
- Trim27 (located in cytoplasm) [PMID 11331580]
- Trim27 (located in nuclear membrane) [PMID 10976108]
- Trim27 (located in nucleoplasm) [PMID 10976108]